WEB 2086
Rattus norvegicus, Comparative Toxicogenomics Database, MeSH C052518

Interactions in context:
- WEB 2086 inhibits the reaction [Doxorubicin results in increased secretion of IL1B protein] (PMID 8132220)
- WEB 2086 binds to and results in decreased activity of PAFAH1B1 protein (PMID 12013527)
